Candidate Homo sapiens genes, from OCR of the figure and alias matching: SMO, SMAD2, SMAD3, GSK3B, PTEN, SMAD4, HES1, JAG2, HEY1, HEY, DKK1, DKK3, SFRP1, JAG1, CTNNB1, IHH, FOXC1, GRB2

Caption: Cross-talk among embryonic signaling pathways and experimental inhibitors. Potential cross-talk among embryonic signaling pathways (transforming growth factor (TGF)-β, Hedgehog (Hh), Notch, Wnt, and ErbB) is shown. The expansive potential for signaling cross-talk suggests that signaling pathways do not function in isolation, but instead are parts of a complex signaling network. Cross-talk can lead to both enhancing and inhibitory interactions between pathways. The actions of experimental pathway inhibitors are shown in yellow. Positive interactions are shown in green, while negative interactions are shown in red.
Paper: Breast cancer growth and metastasis: interplay between cancer stem cells, embryonic signaling pathways and epithelial-to-mesenchymal transition. Naoko Takebe, et al. Breast Cancer Res. 2011;13(3):211-211. PMC3218933, F2
Pathway figure: Cross-talk among embryonic signaling pathways and experimental inhibitors
